Tricarboxylic acid cycle in Wolbachia pipientis wMel

Class: Carbohydrate metabolism

Sub-pathway: succinate from succinyl-CoA (ligase route)
Step 1 of 1: Succinate--CoA ligase [ADP-forming] subunit beta, gene sucC (WD_1210), UniProt Q73FW3, EC 6.2.1.5
  succinyl-CoA + ADP + phosphate => succinate + ATP + CoA [RHEA:17661]
  succinyl-CoA + GDP + phosphate => GTP + succinate + CoA [RHEA:22120]
  Cofactors: Mg(2+)
  Function: Succinyl-CoA synthetase functions in the citric acid cycle (TCA), coupling the hydrolysis of succinyl-CoA to the synthesis of either ATP or GTP and thus represents the only step of substrate-level phosphorylation in the TCA. The beta subunit provides nucleotide specificity of the enzyme and binds the substrate succinate, while the binding sites for coenzyme A and phosphate are found in the alpha subunit.
  Evidence for the pathway: by sequence model
